Glycerophospholipid metabolism in Syntrophomonas wolfei subsp. wolfei (strain DSM 2245B / Goettingen)

Class: Membrane lipid metabolism

Member: Glycerol-3-phosphate dehydrogenase [NAD(P)+], gene gpsA (Swol_1323), UniProt Q0AXC3, EC 1.1.1.94
  dihydroxyacetone phosphate + NADH + H(+) => sn-glycerol 3-phosphate + NAD(+) [RHEA:11092]
  dihydroxyacetone phosphate + NADPH + H(+) => sn-glycerol 3-phosphate + NADP(+) [RHEA:11096]
  Location: Cytoplasm
  Function: Catalyzes the reduction of the glycolytic intermediate dihydroxyacetone phosphate (DHAP) to sn-glycerol 3-phosphate (G3P), the key precursor for phospholipid synthesis.
  Evidence for the pathway: by sequence model
